Transcription factor: IKZF4 (IKAROS family zinc finger 4)
Species: Homo sapiens
Database: CollecTRI
Content: signed transcription factor to target gene interactions collected from curated and text-mined resources

Activated targets (1):
- LNPEP (leucyl and cystinyl aminopeptidase): SIGNOR; PMID 15894523

Targets with no sign in the literature, counted as activated by default (6):
- MYH7B (myosin heavy chain 7B): ExTRI, NTNU curated; PMID 22638570
- MYH1 (myosin heavy chain 1): ExTRI; PMID 22638570
- MYH14 (myosin heavy chain 14): ExTRI, NTNU curated; PMID 22638570
- HBG1 (hemoglobin subunit gamma 1): ExTRI; PMID 21829552
- DLG4 (discs large MAGUK scaffold protein 4): ExTRI; PMID 15494726
- CTSK (cathepsin K): ExTRI, NTNU curated; PMID 17403896
